ethyl bromophos
Homo sapiens, Comparative Toxicogenomics Database, MeSH C041062

Ethyl bromophos results in increased activity of protein:
- ESR1, ESR2 (PMID 15064155)
- NR1I3 (PMID 28927721)

Ethyl bromophos metabolite results in decreased activity of protein:
- ACHE (PMID 33844597)

Ethyl bromophos results in decreased activity of protein:
- ACHE (PMID 33844597)

Ethyl bromophos affects the activity of protein:
- TP53 (PMID 35435491)

Ethyl bromophos metabolite affects the activity of protein:
- TP53 (PMID 35435491)

Interactions in context:
- Dihydrotestosterone inhibits the reaction [ethyl bromophos results in increased activity of AR protein] (PMID 15064155)
- ethyl bromophos binds to and results in increased activity of NR1I2 protein (PMID 21115097)
